# Cefpirome sulfate (JP18/USAN)
KEGG drug D01401
Also called: Cefrom (TN)

Properties
  Formula: C22H22N6O5S2. H2SO4
  Exact mass: 612.0767
  Mol weight: 612.66

Efficacy
  Antibacterial, Cell wall biosynthesis inhibitor

Targets
  penicillin binding protein

Pathways of the targets
  Peptidoglycan biosynthesis (ko00550)

Interactions
  Drug interaction

Class
  Antibacterial
  DG01710  beta-Lactam antibiotic
  DG01714  Cephalosporin skeleton group
  DG01488  Cephem
  DG01777  Fourth-generation cephalosporin
  DG01804  Oxyimino beta-lactam

Classification
  Anatomical Therapeutic Chemical (ATC) classification > J ANTIINFECTIVES FOR SYSTEMIC USE > J01 ANTIBACTERIALS FOR SYSTEMIC USE > J01D OTHER BETA-LACTAM ANTIBACTERIALS > J01DE Fourth-generation cephalosporins > J01DE02 Cefpirome
  Drug groups > Antibacterial > DG01710  beta-Lactam antibiotic > DG01714  Cephalosporin skeleton group > DG01488  Cephem > DG00587  Cefpirome
  Drug groups > Antibacterial > DG01777  Fourth-generation cephalosporin > DG00587  Cefpirome
  Drug groups > Antibacterial > DG01804  Oxyimino beta-lactam > DG00587  Cefpirome
  Antimicrobials > Antibacterials > Cell wall biosynthesis inhibitor, beta-lactam > Fourth-generation cephalosporin
  Drugs listed in the Japanese Pharmacopoeia > Chemicals

Comment
  ATC code: J01DE02
  Chemical structure group: DG00587

Cross-references
  CAS: 98753-19-6
  PubChem: 7848464
  ChEBI: 31378
  LigandBox: D01401
  NIKKAJI: J550.746D
